Alloxydim
KEGG compound C18772

## Properties
Formula: C17H25NO5
Exact mass: 323.1733
Mol weight: 323.38

## Classification
Pesticides > Pesticides > Herbicides > Cyclohexene oxime herbicides

## Cross-references
CAS: 55634-91-8
PubChem: 124489446
